Bungarotoxins
Danio rerio, Comparative Toxicogenomics Database, MeSH D002038

Effects on cell and tissue processes:
- [Bungarotoxins results in decreased muscle contraction] inhibits the reaction [Thiram results in decreased notochord morphogenesis], in Embryo, Nonmammalian, Notochord (PMID 16051294)
